Thermodynamics of the reactions of 2,5-diketo-D-gluconate reductase (EC 1.1.1.274), NIST TECRDB

2-keto-L-gulonate(aq) + NADP(ox)(aq) = 2,5-diketo-D-gluconate(aq) + NADP(red)(aq)
  87MIL/EST Method: spectrophotometry.
  - K' 0.00089, T 298.15 K, pH 9.2, rating C
  - K' 0.0022, T 298.15 K, pH 9.6, rating C